cathepsin Q
KEGG ortholog K24378
Symbol: CTSQ
EC: 3.4.22.-

## Functional classification
KEGG Orthology (KO) > Brite Hierarchies > Protein families: metabolism > Peptidases and inhibitors
Peptidases and inhibitors > Cysteine peptidases > Family C1: papain family

## Genes in model organisms
Mus musculus (house mouse): Ctsq
Rattus norvegicus (rat): Ctsq

## References
Sol-Church K et al. Cathepsin Q, a novel lysosomal cysteine protease highly expressed in placenta. Biochem Biophys Res Commun 267:791-5 (2000) doi:10.1006/bbrc.1999.2051
